Proposed SA- and NO-mediated pathway for activation of certain defense  genes and elevation of intracellular free Fe2+
Nitric oxide and salicylic acid signaling in plant defense. Daniel F. Klessig, et al. Proc Natl Acad Sci U S A. 2000 Aug 1;97(16):8849-8855. PMC34022, F3

Proposed SA- and NO-mediated pathway for activation of certain defense genes and elevation of intracellular free Fe2+. Key signaling molecules in the cascade include NO, cGMP, cADPR, Ca2+, and SA. Important enzymes are NOS, GC, cGMP-dependent protein kinase, and ADPRC. PAL and PR-1 are two important defense genes activated by pathogens. Activation of NOS by TMV infection increases NO levels, which activate GC and lead to elevated cGMP levels. cGMP activates ADPRC, via a cGMP-dependent protein kinase, which results in rising cADPR levels. cADPR activates ruthenium red (RR)-sensitive Ca2+ ion channels, which leads to higher cytosolic Ca2+ levels. Ca2+ induces SA biosynthesis, perhaps by activation of PAL gene expression. The SA-induced MAP kinase, SIPK, may play a role in SA signaling through NPR1. NPR1 transmits the SA signal to the PR-1 gene via its interaction with members of the TGA/OBF family of transcription factors, which bind the SA-responsive TGACG element of the PR-1 promoter. In a separate branch of the pathway, NO inhibits cytosolic aconitase and may convert it into a iron regulatory protein (IRP), thereby facilitating an increase in intracellular free Fe2+. GSNO and SNAP are NO donors whereas PTIO is an NO scavenger.
